MNXR151492: hexokinase

Reaction: keto-D-fructose (MNXM1363863) + ATP (MNXM3) = H(+) (MNXM1) + ADP (MNXM40333) + keto-D-fructose 6-phosphate (MNXM89629)
Mass and charge balanced.
Compounds:
- keto-D-fructose (MNXM1363863; chebi:48095), C6H12O6, charge 0, SMILES O=C(CO)[C@@H](O)[C@H](O)[C@H](O)CO
- ATP (MNXM3; chebi:30616), C10H12N5O13P3, charge -4, SMILES NC1=NC=NC2=C1N=CN2[C@@H]1O[C@H](COP(=O)([O-])OP(=O)([O-])OP(=O)([O-])[O-])[C@@H](O)[C@H]1O
- H(+) (MNXM1; mnx:PROTON), H, charge 1, SMILES [H+]
- ADP (MNXM40333; chebi:456216), C10H12N5O10P2, charge -3, SMILES NC1=NC=NC2=C1N=CN2[C@@H]1O[C@H](COP(=O)([O-])OP(=O)([O-])[O-])[C@@H](O)[C@H]1O
- keto-D-fructose 6-phosphate (MNXM89629; chebi:57579), C6H11O9P, charge -2, SMILES O=C(CO)[C@@H](O)[C@H](O)[C@H](O)COP(=O)([O-])[O-]
EC numbers: 2.7.1.1 (hexokinase); 2.7.1.15 (ribokinase); 2.7.1.2 (glucokinase); 2.7.1.4 (fructokinase)

The same reaction in each source database:
- SABIO-RK 1116: ATP + D-Fructose = ADP + D-Fructose 6-phosphate
